MNXR176009: RXN-11378.c

Reaction: methoxydihydrosorgoleone + a demethylated methyl acceptor = Methylated-methyl-acceptors + dihydrosorgoleone
Not balanced or not checked.
EC numbers: 2.1.1.-

The same reaction in each source database:
- ModelSEED rxn21747 (RXN-11378.c): dihydrosorgoleone + Methylated-methyl-acceptors = 4,6-dimethoxy-2-[(8'Z,11'Z)-8',11',14'-pentadecatriene]resorcinol + Demethylated-methyl-acceptors
